Trans,trans-farnesyl diphosphate biosynthesis

Organism: Oryza sativa
Source: Plant Reactome R-OSA-1119526; GO: trans, trans-farnesyl diphosphate biosynthetic process (GO:0045337)

trans,trans-farnesyl diphosphate biosynthesis
Developed by Gramene.org

Part of: Cofactor biosyntheses

Steps in order:

Step 1: dimethylallyltransferase
Equation: IPPP + DMAPP -> PPi + GPP
Takes place in: plastid stroma
Enzyme or catalyst: dimethylallyltranstransferase, dimethylallyltranstransferase activity (EC 2.5.1.1)
Dimethylallyl-PP is converted into geranyl-PP by enzymatic activity of dimethylallyltranstransferase.
Where:
  IPPP = isopentenyl diphosphate(3-)
  DMAPP = prenyl diphosphate
  GPP = geranyl diphosphate
  dimethylallyltranstransferase = any of polyprenyl synthetase (LOC_OS06G46450.1) (SPS1), polyprenyl synthetase (LOC_OS01G50760.1) (LOC4324245), polyprenyl synthetase (LOC_OS05G46580.1) (Os05g0543400), polyprenyl synthetase (LOC_OS01G50050.1), polyprenyl synthetase (LOC_OS04G56210.1) (Os04g0657100), polyprenyl synthetase (LOC_OS04G56230.1), dimethylallyltranstransferase (LOC_OS08G09370.1)
Follows, from another pathway: isopentenyl-diphosphate delta-isomerase (in Polyisoprenoid biosynthesis)
Next: step 2
Leads on, in another pathway, to: (2E,6E)-farnesyl diphosphate synthase (in Geranylgeranyldiphosphate biosynthesis II (plastidic))

Step 2: (2E,6E)-farnesyl diphosphate synthase
Equation: IPPP + GPP -> PPi + FAPP
Takes place in: plastid stroma
Enzyme or catalyst: (2E,6E)-farnesyl diphosphate synthase, (2E,6E)-farnesyl diphosphate synthase activity (EC 2.5.1.10)
Geranyl-PP is converted to trans,trans-farnesyl diphosphate by enzymatic activity of (2E,6E)-farnesyl diphosphate synthase.
Where:
  FAPP = 2-trans,6-trans-farnesyl diphosphate(3-)
  (2E,6E)-farnesyl diphosphate synthase = any of (2E,6E)-farnesyl diphosphate synthetase (LOC_OS07G39270.1) (Os07g0580900), (2E,6E)-farnesyl diphosphate synthase (LOC_OS01G14580.1) (LOC_Os05g14580), polyprenyl synthetase (LOC_OS01G50760.1) (LOC4324245), polyprenyl synthetase (LOC_OS01G50050.1), polyprenyl synthetase (LOC_OS05G46580.1) (Os05g0543400), geranylgeranyl pyrophosphate synthetase (LOC_OS02G44780.1) (Os02g0668100)
Leads on, in another pathway, to: a trans-polyisoprenyln-PP+delta3-isopentenyl-PP->a trans-polyisoprenyln-PP+diphosphate (in Polyisoprenoid biosynthesis); 3-phosphoshikimate 1-carboxyvinyltransferase (in Geranylgeranyldiphosphate biosynthesis II (plastidic)); ditrans,polycis-undecaprenyl-diphosphate synthase ((2E,6E)-farnesyl- diphosphate specific) (in Polyisoprenoid biosynthesis); di-trans,poly-cis-decaprenylcistransferase (in Polyisoprenoid biosynthesis)

Genes (10): LOC4324245, LOC_OS01G50050.1, LOC_OS08G09370.1, LOC_Os04g56230, LOC_Os05g14580, Os02g0668100, Os04g0657100, Os05g0543400, Os07g0580900, SPS1